MNXR152340: UDP-N-acetylmuramate:NADP+ oxidoreductase

Reaction: NADH (MNXM10) + H(+) (MNXM1) + UDP-N-acetyl-3-O-(1-carboxyvinyl)-alpha-D-glucosamine (MNXM731472) = UDP-N-acetyl-alpha-D-muramate (MNXM1107410) + NAD(+) (MNXM8)
Mass and charge balanced.
EC numbers: 1.1.1.158 (Transferred entry: 1.3.1.98); 1.3.1.98 (UDP-N-acetylmuramate dehydrogenase)

The same reaction in each source database:
- BiGG UAGHD: Nicotinamide adenine dinucleotide + UDP-N-acetylmuramate = H+ + Nicotinamide adenine dinucleotide - reduced + UDP-N-acetyl-3-O-(1-carboxyvinyl)-D-glucosamine
- KEGG R03191 (UDP-N-acetylmuramate:NADP+ oxidoreductase): UDP-N-acetylmuramate + NAD+ <=> UDP-N-acetyl-3-(1-carboxyvinyl)-D-glucosamine + NADH + H+
- ModelSEED rxn02284 (UDP-N-acetylmuramate:NADP+ oxidoreductase; R03191): NAD + UDP-MurNAc = NADH + H+ + UDP-N-acetylglucosamine enolpyruvate
- VMH UAPGRx: h + Nicotinamide adenine dinucleotide - reduced + UDP-N-acetyl-3-O-(1-carboxyvinyl)-D-glucosamine => Nicotinamide adenine dinucleotide + UDP-N-acetylmuramate
